sterigmatocystin biosynthesis (MetaCyc pathway)

4 reactions in ModelSEED biochemistry, ordered through shared intermediates.

1. S-Adenosyl-L-methionine + 6-Demethylsterigmatocystin <=> S-Adenosyl-homocysteine + H+ + Sterigmatocystin
  S-Adenosyl-L-methionine:6-demethylsterigmatocystin 6-O-methyltransferase, rxn02232; EC 2.1.1.109
2. NADPH + Versicolorin C => NADP + 3 H+ + anthra[2,3-b]furo[3,2-d]furan-5,10-dione, 3a,12a-dihydro-4,6,8-trihydroxy-, (3aS-cis)-
  RXN-9495.c, rxn25622
3. 6-Demethylsterigmatocystin => anthra[2,3-b]furo[3,2-d]furan-5,10-dione, 3a,12a-dihydro-4,6,8-trihydroxy-, (3aS-cis)-
  RXN-9496.c, rxn25624
4. NADP + Versicolorin C <=> NADPH + H+ + anthra[2,3-b]furo[3,2-d]furan-5,10-dione, 3a,12a-dihydro-4,6,8-trihydroxy-, (3aS-cis)-
  unnamed reaction, rxn46181

Classes: Secondary Metabolite Biosynthesis

Contained in: superpathway of aflatoxin biosynthesis